One subsystem of OptFlux repository model iCyn731, a genome-scale metabolic model of an organism that the file does not name: 1 reaction and 1 gene.
The model file names no subsystems; reactions are grouped by the subsystem or pathway that their identifiers have in BiGG, VMH, KEGG or MetaCyc, so a group may be only a fragment of its pathway.

1. Retinol:NAD+ oxidoreductase, EC 1.1.1.1
   NAD + Retinol <=> NADH + H+ + Retinal  (cytosol)
   Genes: Cyan7425_4050

Subsystem: Retinol metabolism